Chlorpheniramine
KEGG compound C06905
Also called: Chlorphenamine

## Properties
- Formula: C16H19ClN2
- Exact mass: 274.1237
- Mol weight: 274.7885

## Comment
- Same as: D07398

## Cross-references
- CAS: 132-22-9
- PubChem: 9122
- ChEBI: 52010
- NIKKAJI: J5.570K
